STM_v1_0: Pyruvate Metabolism
Organism: Salmonella enterica subsp. enterica serovar Typhimurium str. LT2
11 reactions and 37 genes.

1. Acetate kinase (ACKr), EC 2.7.2.15, 2.7.2.1
   Acetate + ATP <-> Acetyl phosphate + ADP  (cytosol)
   Genes: tdcD or ackA or purT

2. Phosphotransacetylase (PTAr), EC 2.3.1.8
   Acetyl-CoA + Phosphate <-> Acetyl phosphate + CoA  (cytosol)
   Genes: pta or eutD

3. Acetyl-CoA synthetase (ACS), EC 6.2.1.1
   Acetate + ATP + CoA -> Acetyl-CoA + AMP + Diphosphate  (cytosol)
   Genes: acs

4. Acetaldehyde dehydrogenase (acetylating) (ACALD), EC 1.2.1.10
   Acetaldehyde + CoA + NAD+ <-> Acetyl-CoA + H+ + NADH  (cytosol)
   Genes: adhE or eutE

5. D-lactate dehydrogenase (LDH_D), EC 1.1.1.28
   D-Lactate + NAD+ <-> H+ + NADH + Pyruvate  (cytosol)
   Genes: dld or ldhA

6. Pyruvate formate lyase (PFL), EC 2.3.1.54
   CoA + Pyruvate -> Acetyl-CoA + Formate  (cytosol)
   Genes: (pflA and pflB) or (pflA and tdcE) or (pflD and pflC) or (pflF and pflE)

7. Formate-hydrogen lyase (FHL)
   Formate + H+ -> CO2 + Hydrogen  (cytosol)
   Genes: fdhF and (hycG and hycF and hycE and hycD and hycC and hycB) Closed in the default model.

8. Pyruvate flavodoxin oxidoreductase (PFOR), EC 1.2.7.-, 1.2.7.1
   CoA + Flavodoxin (oxidized) - obsolete + H+ + Pyruvate -> Acetyl-CoA + CO2 + Flavodoxin (reduced) - obsolete  (cytosol)
   Genes: (fldA and nifJ) or (fldB and nifJ)

9. Oxaloacetate decarboxylase (OAADC), EC 4.1.1.3, 1.1.1.38, 1.1.1.40
   H+ + Oxaloacetate -> CO2 + Pyruvate  (cytosol)
   Genes: eda

10. Alcohol dehydrogenase (ethanol) (ALCD2x), EC 1.1.1.71, 1.1.1.1
   Ethanol + NAD+ <-> Acetaldehyde + H+ + NADH  (cytosol)
   Genes: STM1627 or adhP or adhE or eutG

11. Oxaloacetate decarboxylase sodium pump (OAADCS)
   H+ [cytosol] + 2 Sodium [cytosol] + Oxaloacetate [cytosol] -> CO2 [cytosol] + 2 Sodium [periplasm] + Pyruvate [cytosol]
   Genes: (STM0054 and STM0055 and STM0056) or (oadB and oadA and oadG)

Genes: adhE, eutE, tdcD, ackA, purT, acs, fdhF, hycG, hycF, hycE, hycD, hycC, hycB, dld, ldhA, eda, pflA, pflB, tdcE, pflD, pflC, pflF, pflE, pta, eutD, STM1627, adhP, eutG, STM0054, STM0055, STM0056, oadB, oadA, oadG, fldA, nifJ, fldB